Cry1-Per2 complex
Organism: Mus musculus
Source: CORUM 5.0

Subunits:
1. Cry1
2. Esr1
3. Per2